Phytosterol biosynthetic pathway
The Sterol Methyltransferases SMT1, SMT2, and SMT3 Influence Arabidopsis Development through Nonbrassinosteroid Products. Francine Carland, et al. Plant Physiol. 2010 Jun;153(2):741-756. PMC2879779, F1

Phytosterol biosynthetic pathway. Key intermediates are shown. C-24, the site of SMT methyl additions, is indicated. Multiple steps are designated with dashed lines. Mutants are shown in italics with corresponding enzymes in uppercase letters. dwf1/dim has homology to FAD-linked oxidase and is predicted to have C-24 reductase activity.

Text mining of the figure suggests these Homo sapiens genes: EVC, C5
